C1y-C1z:*-C1a:C1x+C5x+O1a-C1x+C5x+O1a
KEGG reaction class RC01404 (atom-type changes at the reaction centre, the different atoms and the matched atoms)

Substrate-product pairs:
dTDP-4-oxo-2,6-dideoxy-D-allose / dTDP-3-methyl-4-oxo-2,6-dideoxy-D-glucose

Reactions:
S-Adenosyl-L-methionine + dTDP-4-oxo-2,6-dideoxy-D-allose <=> S-Adenosyl-L-homocysteine + dTDP-3-methyl-4-oxo-2,6-dideoxy-D-glucose (R08933)

Pathways:
Polyketide sugar unit biosynthesis (rn00523)
Metabolic pathways (rn01100)
Biosynthesis of secondary metabolites (rn01110)
Biosynthesis of nucleotide sugars (rn01250)

Orthologs:
NDP-4-keto-2,6-dideoxyhexose 3-C-methyltransferase [EC:2.1.1.-] (K13317)
